KLHL22 (kelch like family member 22)
Homo sapiens, UbiBrowser, known E3 ligase substrates

E3 family: BTB_3

Substrates (2):
- DEPDC5 (DEP domain containing 5, GATOR1 subcomplex subunit): PMID 29769719, 32296023
- PLK1 (polo like kinase 1): PMID 23455478
